Transcription factor: TBX5 (T-box transcription factor 5)
Organism: Homo sapiens
Source: CollecTRI
Content: signed transcription factor to target gene interactions collected from curated and text-mined resources

Activated targets (7):
- NPPA (natriuretic peptide A): ExTRI, SIGNOR, TRRUST; PMID 11555635, 14573514, 14978031, 15158141, 17468179, 17584735, 18451335
- MTSS1 (MTSS I-BAR domain containing 1): SIGNOR; PMID 20802524
- GJA5 (gap junction protein alpha 5): ExTRI, TRRUST; PMID 15158141, 15537493, 18451335
- CDKN2A (cyclin dependent kinase inhibitor 2A): SIGNOR, TRRUST; PMID 20802524
- ATP2A2 (ATPase sarcoplasmic/endoplasmic reticulum Ca2+ transporting 2): ExTRI, GEREDB; PMID 18378906
- SRF (serum response factor): ExTRI, GEREDB, NTNU curated; PMID 15591049
- FGF10 (fibroblast growth factor 10): ExTRI, GEREDB, SIGNOR; PMID 12399308, 12490567, 12508227, 12810598, 18451335, 20950450

Repressed targets (2):
- MTA2 (metastasis associated 1 family member 2): SIGNOR; PMID 20802524
- SNCG (synuclein gamma): SIGNOR; PMID 20802524

Targets with no sign in the literature, counted as activated by default (17):
- BMP2 (bone morphogenetic protein 2): ExTRI; PMID 10814523, 23632743, 24866243
- BMP4 (bone morphogenetic protein 4): ExTRI, GEREDB; PMID 17173667, 20858598
- DISC1 (DISC1 scaffold protein): ExTRI; PMID 20454457
- HLA-DQB1 (major histocompatibility complex, class II, DQ beta 1): ExTRI; PMID 10864469
- ITGA9 (integrin subunit alpha 9): TRRUST; PMID 23139255
- MMP2 (matrix metallopeptidase 2): ExTRI; PMID 14978031
- MYH6 (myosin heavy chain 6): GEREDB, TRRUST; PMID 15735645
- MYL2 (myosin light chain 2): ExTRI; PMID 23725765
- MYL7 (myosin light chain 7): ExTRI; PMID 23725765
- PDLIM7 (PDZ and LIM domain 7): ExTRI; PMID 20950450
- SALL4 (spalt like transcription factor 4): GEREDB; PMID 16380715
- SHOX2 (SHOX homeobox 2): GEREDB; PMID 20858598
- SLIT1 (slit guidance ligand 1): ExTRI; PMID 20454457
- TBX5 (T-box transcription factor 5): ExTRI; PMID 15095414
- TBX6 (T-box transcription factor 6): ExTRI; PMID 17584735
- TH (tyrosine hydroxylase): ExTRI; PMID 20525643
- UTS2R (urotensin 2 receptor): ExTRI; PMID 15591049
